Relations of Homo sapiens FAM81B in Comparative Toxicogenomics Database, through Pathway Commons

FAM81B is affected by S-(1,2-dichlorovinyl)-L-cysteine [PMID 35811015]; aflatoxin B1 [PMID 22100608]; lipopolysaccharide [PMID 35811015]; sodium arsenite [PMID 29301061]; thimerosal [PMID 27188386]; valproic acid [PMID 23179753, 29154799].